# coniferyl-alcohol glucosyltransferase
KEGG ortholog K12356
Symbol: UGT72E
EC: 2.4.1.111

Reactions catalysed
* UDP-glucose + Coniferyl alcohol <=> UDP + Coniferin (R02594)
* UDP-glucose + Sinapyl alcohol <=> UDP + Syringin (R03605)
* UDP-glucose + 4-Coumaryl alcohol <=> UDP + 4-Hydroxycinnamyl alcohol 4-D-glucoside (R04005)

Pathways
* Phenylpropanoid biosynthesis (map00940)
* Biosynthesis of secondary metabolites (map01110)

Functional classification
* KEGG Orthology (KO) > Brite Hierarchies > Protein families: metabolism > Glycosyltransferases
* Enzymes > 2. Transferases > 2.4  Glycosyltransferases > 2.4.1  Hexosyltransferases > 2.4.1.111  coniferyl-alcohol glucosyltransferase
* Glycosyltransferases > Others > Hydrophobic molecule

Genes in model organisms
* Arabidopsis thaliana (thale cress): UGT72E1, UGT72E3, UGT72E2

Cross-references
* GO: 0047209
* CAZy: GT1

References
* Lanot A et al. The glucosyltransferase UGT72E2 is responsible for monolignol 4-O-glucoside production in Arabidopsis thaliana. Plant J 48:286-95 (2006) doi:10.1111/j.1365-313X.2006.02872.x
